# BirA regulon

Organism: Clostridium kluyveri DSM 555
Source: RegPrecise 3
Regulator type: Transcription factor
Regulation mode: repressor
Size: 6 genes in 3 operons
Method: comparative genomics reconstruction; positions are relative to the first gene's start codon

Regulated operons:
- bioY2-CAC3455. Site: TTGTAAAC-(15)-GTTGACAA at -108 (score 9). Genes: bioY2 (CKL_2248): Substrate-specific component BioY of biotin ECF transporter; CAC3455 (CKL_2249): Iron-sulfur binding protein, hypothetical.
- bioY1-bioD-bioA. Site: TTGTAAAC-(16)-GTTGACTA at -93 (score 8.5). Genes: bioY1 (CKL_0936): Substrate-specific component BioY of biotin ECF transporter; bioD (CKL_0937): Dethiobiotin synthetase (EC 6.3.3.3); bioA (CKL_0938): Adenosylmethionine-8-amino-7-oxononanoate aminotransferase (EC 2.6.1.62).
- bioB. Site: TTGTAAAC-(15)-GTTTACAA at -87 (score 9.1). Genes: bioB (CKL_1696): Biotin synthase (EC 2.8.1.6).

Biological process: Biotin biosynthesis
Effector: Biotin
Regulator family: BirA
Regulator locus tag: CKL_2417
Regulog: BirA - Clostridia-1
